EC 1.17.1.5: nicotinate dehydrogenase (BRENDA) (part 2 of 2)
Reaction: nicotinate + H2O + NADP+ = 6-Hydroxynicotinate + NADPH + H+

Purification:
- 112fold purification; Eubacterium barkeri [Gladyshev 1996]
- 126fold purification; Pseudomonas fluorescens [Hurh 1994]
- 24.4fold purification; Bacillus sp. (in: Bacteria) [Hirschberg 1971]
- 24fold increase in specific activity; Clostridium sp. [Holcenberg 1969]
- partial purification; Neobacillus niacini [Kruger 1987]

Renaturation:
- after denaturation by acid precipitation at pH 4.5 with HCl, recombining and neutralizing of precipitated protein and yellow supernatant results in a reconstitution of over 90% of the original activity; Bacillus sp. (in: Bacteria) [Hirschberg 1971]

Names used:
- NA hydroxylase; Pusillimonas sp. (ex Stolz et al. 2005) [Yuan 2018]
- NahAB1B2; Pusillimonas sp. (ex Stolz et al. 2005) [Yuan 2018]
- NDH; Eubacterium barkeri [Wagener 2009]
- NdhL; Comamonas testosteroni [Yang 2010]
- NdhM; Comamonas testosteroni [Yang 2010]
- NdhS; Comamonas testosteroni [Yang 2010]
- nicotinate dehydrogenase; Pseudomonas putida, Eubacterium barkeri [Yang 2009, Wagener 2009]
- nicotinic acid hydroxylase; Pusillimonas sp. (ex Stolz et al. 2005) [Yuan 2018]
- three-component NA hydroxylase; Pusillimonas sp. (ex Stolz et al. 2005) [Yuan 2018]
- three-component nicotinic acid hydroxylase; Pusillimonas sp. (ex Stolz et al. 2005) [Yuan 2018]

References:
[Kruger 1987] Kruger, B.; Meyer, O.; Nagel, M.; Andreesen, J.R.; Meincke, M.; Bock, E.; Blumle, S.; Zumft, W.G. Evidence for the presence of bactopterin in the eubacterial molybdoenzymes nicotinic acid dehydrogenase, nitrite oxidoreductase, and respiratory nitrate reductase (1987), FEMS Microbiol. Lett., 48, 225-227.
[Hurh 1994] Hurh, B.; Yamane, T.; Nagasawa, T. Purification and characterization of nicotinic acid dehydrogenase from Pseudomonas fluorescens TN5 (1994), J. Ferment. Bioeng., 78, 19-26.
[Hirschberg 1971] Hirschberg, R.; Ensign, J.C. Oxidation of nicotinic acid by a Bacillus species: purification and properties of nicotinic acid and 6-hydroxynicotinic acid hydroxylases (1971), J. Bacteriol., 108, 751-756.
[Holcenberg 1969] Holcenberg, J.S.; Stadtman, E.R. Nicotinic acid metabolism. III. Purification and properties of a nicotinic acid hydroxylase (1969), J. Biol. Chem., 244, 1194-1203.
[Gladyshev 1996] Gladyshev, V.N.; Khangulov, S.V.; Stadtman, T.C. Properties of the selenium- and molybdenum-containing nicotinic acid hydroxylase from Clostridium barkeri (1996), Biochemistry, 35, 212-223.
[Yang 2009] Yang, Y.; Yuan, S.; Chen, T.; Ma, P.; Shang, G.; Dai, Y. Cloning, heterologous expression, and functional characterization of the nicotinate dehydrogenase gene from Pseudomonas putida KT2440 (2009), Biodegradation, 20, 541-549.
[Wagener 2009] Wagener, N.; Pierik, A.J.; Ibdah, A.; Hille, R.; Dobbek, H. The Mo-Se active site of nicotinate dehydrogenase (2009), Proc. Natl. Acad. Sci. USA, 106, 11055-11060.
[Yang 2010] Yang, Y.; Chen, T.; Ma, P.; Shang, G.; Dai, Y.; Yuan, S. Cloning, expression and functional analysis of nicotinate dehydrogenase gene cluster from Comamonas testosteroni JA1 that can hydroxylate 3-cyanopyridine (2010), Biodegradation, 21, 593-602.
[Yuan 2018] Yuan, M.; Zhang, Y.; Zhao, L.; Ma, Y.; He, Q.; He, J.; Qiu, J. Identification and characterization of a new three-component nicotinic acid hydroxylase NahAB1 B2 from Pusillimonas sp. strain T2 (2018), Lett. Appl. Microbiol., 66, 321-328 .